Pathway: protein lipoylation via endogenous pathway
Organism: Legionella pneumophila (strain Lens)

Class: Protein modification

Sub-pathway: protein N(6)-(lipoyl)lysine from octanoyl-[acyl-carrier-protein]
Step 1 of 2: Octanoyltransferase, gene lipB (lpl1514), UniProt Q5WWD9, EC 2.3.1.181
  octanoyl-[ACP] + L-lysyl-[protein] = N(6)-octanoyl-L-lysyl-[protein] + holo-[ACP] + H(+) [RHEA:17665]
  Location: Cytoplasm
  Evidence for the pathway: by sequence model
Step 2 of 2: Lipoyl synthase, gene lipA (lpl0781), UniProt Q5WYF5, EC 2.8.1.8
  [[Fe-S] cluster scaffold protein carrying a second [4Fe-4S](2+) cluster] + N(6)-octanoyl-L-lysyl-[protein] + 2 oxidized [2Fe-2S]-[ferredoxin] + 2 S-adenosyl-L-methionine + 4 H(+) = [[Fe-S] cluster scaffold protein] + N(6)-[(R)-dihydrolipoyl]-L-lysyl-[protein] + 4 Fe(3+) + 2 hydrogen sulfide + 2 5'-deoxyadenosine + 2 L-methionine + 2 reduced [2Fe-2S]-[ferredoxin] [RHEA:16585]
  Cofactors: [4Fe-4S] cluster
  Location: Cytoplasm
  Function: Catalyzes the radical-mediated insertion of two sulfur atoms into the C-6 and C-8 positions of the octanoyl moiety bound to the lipoyl domains of lipoate-dependent enzymes, thereby converting the octanoylated domains into lipoylated derivatives.
  Evidence for the pathway: by sequence model
